CES3 (carboxylesterase 3)
Signalling relations curated in SPIKE. Organism: Homo sapiens.

- Member of: carboxylesterase* (family)